A compound

## Properties
- Formula: C13H10O3
- Exact mass: 214.0630
- Mol weight: 214.22

Name of this compound: 2,4-Dihydroxybenzophenone
KEGG compound C14215

## Cross-references
- CAS: 131-56-6
- PubChem: 7847025
- ChEBI: 34240
- PDB-CCD: CUT[PDBj]
- NIKKAJI: J5.561A
